nannocystin a biosynthetic gene cluster from Nannocystis sp. MB1016 (MIBiG BGC0001212)

Organism: Nannocystis sp. MB1016 (NCBI taxon 1696011)
Biosynthetic class: NRPS, Type I (thioesterases ncyF (Type I); release by macrolactonization); PKS
Locus: KT067736.1
Annotation: completeness complete, quality questionable.

Compounds
- nannocystin a: C42H55Cl2N3O9, 815.3315 Da; SMILES C[C@@H](CC)[C@@H]1N(C([C@@]2(C)[C@H](C[C@H](/C(C)=C/C=C/[C@H]([C@@H](C3=CC=CC=C3)OC([C@H](C(O)(C)C)NC([C@H](NC1=O)CC4=CC(Cl)=C(O)C(Cl)=C4)=O)=O)C)OC)O2)=O)C; bioactivity: antifungal, cytotoxic; structure evidence: NMR; Mass spectrometry; Chemical derivatisation

Genes, in cluster order
- ncyA (ALD82521.1): polyketide synthase. role: scaffold biosynthesis; domain order ACP - PKS_KS(Hybrid-KS) - PKS_AT - PKS_AT - PKS_DH - PKS_KR - ACP
- ncyB (ALD82522.1): polyketide synthase. role: scaffold biosynthesis; domain order PKS_KS(Hybrid-KS) - PKS_AT - PKS_DH - PKS_KR - ACP - PKS_KS(Modular-KS) - PKS_AT - PKS_DH - PKS_KR - ACP
- ncyC (ALD82523.1): polyketide synthase. role: scaffold biosynthesis; domain order PKS_KS(Hybrid-KS) - PKS_AT - oMT - PKS_KR - ACP
- ncyD (ALD82524.1): polyketide synthase. role: scaffold biosynthesis; domain order PKS_KS(Hybrid-KS) - PKS_AT - PKS_DH - PKS_KR - PKS_PP
- ncyE (ALD82525.1): non-ribosomal peptide synthase. role: scaffold biosynthesis; domain order Condensation_LCL - AMP-binding - nMT - PCP
- ncyF (ALD82526.1): non-ribosomal peptide synthase. role: scaffold biosynthesis; domain order Condensation_LCL - AMP-binding - PCP - Epimerization - TIGR01720 - Condensation_DCL - AMP-binding - PCP - Thioesterase
- ncyG (ALD82527.1): ncyG
- ncyH (ALD82528.1): P450 protein. role: tailoring; domains p450
- ncyI (ALD82529.1): kinase/phosphodiesterase. predicted role: biosynthetic, additional; domains PPDK_N
- ncyJ (ALD82530.1): ncyJ
- ncyK (ALD82531.1): ncyK
- ncyL (ALD82532.1): ncyL
- ncyM (ALD82533.1): halogenase. role: tailoring; domains Trp_halogenase
- ncyN (ALD82534.1): heavy metal translocating P-type ATPase. predicted role: other

References: PMID 26179970